# mitochondrial inner membrane scaffold 2
KEGG ortholog K29269
Symbol: FAM210B, MIMS2
